T-box(Arg) - Clostridiaceae
Clostridiaceae, RegPrecise 3

Biological process: Amino acid metabolism
Effector: Arg-tRNA
Regulator family: RF00230
Regulator type: RNA regulatory element
Genomes: Clostridium beijerincki NCIMB 8052 (1 genes); Clostridium perfringens ATCC 13124 (1 genes); Clostridium tetani E88 (1 genes); Clostridium acetobutylicum ATCC 824 (1 genes); Clostridium difficile 630 (10 genes); Clostridium sp. OhILAs (1 genes); Clostridium novyi NT (1 genes); Clostridium botulinum A str. ATCC 3502 (1 genes); Clostridium bartlettii DSM 16795 (9 genes); Clostridium butyricum 5521 (1 genes); Clostridium hiranonis DSM 13275 (5 genes)

Regulated gene orthologs, most conserved first:
- argS (Arginyl-tRNA synthetase (EC 6.1.1.19)): 8 of 11 genomes (Cbei_1019, CPF_1915, CTC00966, CAC1041, Clos_2740, NT01CX_1587, CBO1072, CBY_2749)
- argG (Argininosuccinate synthase (EC 6.3.4.5)): 3 of 11 genomes (CD1785, CLOBAR_01699, CLOHIR_01256)
- artP (Arginine ABC transporter, substrate-binding protein): 3 of 11 genomes (CD0750, CLOBAR_01250, CLOHIR_01842)
- artQ (Arginine ABC transporter, permease protein): 3 of 11 genomes (CD0751, CLOBAR_01249, CLOHIR_01844)
- artM (Arginine ABC transporter, ATP-binding protein): 3 of 11 genomes (CD0752, CLOBAR_01248, CLOHIR_01845)
- argC (N-acetyl-gamma-glutamyl-phosphate reductase (EC 1.2.1.38)): 2 of 11 genomes (CD2034, CLOBAR_01401)
- argJ (Glutamate N-acetyltransferase (EC 2.3.1.35) / N-acetylglutamate synthase (EC 2.3.1.1)): 2 of 11 genomes (CD2033, CLOBAR_01400)
- argB (Acetylglutamate kinase (EC 2.7.2.8)): 2 of 11 genomes (CD2032, CLOBAR_01399)
- argD (Acetylornithine aminotransferase (EC 2.6.1.11)): 2 of 11 genomes (CD2031, CLOBAR_01398)
- argF (Ornithine carbamoyltransferase (EC 2.1.3.3)): 2 of 11 genomes (CD2030, CLOBAR_01955)
- argH (Argininosuccinate lyase (EC 4.3.2.1)): 1 of 11 genomes (CD2500)
